Pathway figure: Secondary hypertension: An update on the diagnosis and localisation of a pheochromocytoma or paraganglioma
Paper: Secondary hypertension: An update on the diagnosis and localisation of a pheochromocytoma or paraganglioma. Nida Siddiqui, et al. S Afr Fam Pract (2004). 2021;63(1):5277. PMC8377944, F1
Possible Homo sapiens genes, matched automatically to the figure's text: PNMT, COMT, TH

Caption: Metabolic pathway of catecholamines.
